Nup85 (MGI:MGI:3046173)
Organism: Mus musculus
Type: Gene Ontology causal activity model

Annotated activities:
- Nup85 has CCR2 chemokine receptor binding [sequence alignment: PMID 15995708]
- Nup85 acts causally upstream of or within chemotaxis [direct assay: PMID 15995708]
- Nup85 acts causally upstream of or within cytokine-mediated signaling pathway [sequence alignment: PMID 15995708]
- Nup85 acts causally upstream of or within macrophage chemotaxis [direct assay: PMID 15995708]
- Nup85 acts causally upstream of or within lamellipodium assembly [direct assay: PMID 15995708]
Other statements:
- Nup85 (located in cytoplasm) [sequence alignment: PMID 15995708]
- Nup85 (located in plasma membrane) [sequence alignment: PMID 15995708]